MNXR116142: mRNA 5'-phosphatase

Reaction: a 5'-triphospho-purine-[mRNA] (MNXM148719) + H2O (WATER) = H(+) (MNXM1) + a diphospho-5'-purine-3'-[mRNA] (MNXM731513) + phosphate (MNXM9)
Mass and charge balanced.
Compounds:
- a 5'-triphospho-purine-[mRNA] (MNXM148719; metacycM:5-ppp-Pur-mRNA), C5H7O15P4*2, charge -5, SMILES [*][C@@H]1O[C@H](COP(=O)([O-])OP(=O)([O-])OP(=O)([O-])[O-])[C@@H](OP([*])(=O)[O-])[C@H]1O
- H2O (WATER; mnx:WATER), H2O, charge 0, SMILES [H]O[H]
- H(+) (MNXM1; mnx:PROTON), H, charge 1, SMILES [H+]
- a diphospho-5'-purine-3'-[mRNA] (MNXM731513; metacycM:CPD-8630), C5H7O12P3*2, charge -4, SMILES [*][C@@H]1O[C@H](COP(=O)([O-])OP(=O)([O-])[O-])[C@@H](OP([*])(=O)[O-])[C@H]1O
- phosphate (MNXM9; chebi:43474), HO4P, charge -2, SMILES [H]OP(=O)([O-])[O-]
EC numbers: 3.6.1.74 (mRNA 5'-phosphatase)

The same reaction in each source database:
- MetaCyc POLYNUCLEOTIDE-5-PHOSPHATASE-RXN: a 5'-triphospho-purine-[mRNA] + H2O => a diphospho-5'-purine-3'-[mRNA] + phosphate + H+
